Text mining of the figure suggests these Homo sapiens genes: NFKB1, AKT3, IL6, CD40LG, AKT1, AKT2, CD40

Caption: Schematic view of CD40 signaling pathway of IL-6 production in fibrocytes. CD40–CD40L interaction activates a downstream signaling pathway, resulting in the production of proinflammatory cytokine, IL-6. CD40 signaling for IL-6 is mediated by Akt phosphorylation and subsequent NF-κB translocation.
Paper: Interleukin-6 Production in CD40-Engaged Fibrocytes in Thyroid-Associated Ophthalmopathy: Involvement of Akt and NF-κB. Erin F. Gillespie, et al. Invest Ophthalmol Vis Sci. 2012 Nov;53(12):7746-7753. PMC3506052, F7
Pathway figure: Schematic view of CD40 signaling pathway of IL-6 production in fibrocytes
